Causal activity model. Organism: Homo sapiens.

1. protein-macromolecule adaptor activity, enabled by IRGQ [direct assay: PMID 39481378]
   input: MHC class I protein complex [PMID 39481378]; MAP1LC3B [PMID 39481378]
   part of: protein quality control for misfolded or incompletely synthesized proteins (part of substrate localization to autophagosome) [PMID 39481378]
   directly positively regulates (+) step 2 (MAP1LC3B phosphatidylethanolamine binding) [direct assay: PMID 39481378]

2. phosphatidylethanolamine binding, enabled by MAP1LC3B [direct assay: PMID 15355958]
   occurs in: autophagosome membrane [PMID 33499712]
   part of: autophagosome assembly [PMID 37943659]

3. protein-macromolecule adaptor activity, enabled by IRGQ [direct assay: PMID 39481378]
   input: MHC class I protein complex [PMID 39481378]; GABARAPL2 [PMID 39481378]
   part of: protein quality control for misfolded or incompletely synthesized proteins (part of substrate localization to autophagosome) [PMID 39481378]
   directly positively regulates (+) step 4 (GABARAPL2 phosphatidylethanolamine binding) [direct assay: PMID 39481378]

4. phosphatidylethanolamine binding, enabled by GABARAPL2 [direct assay: PMID 15169837]
   occurs in: autophagosome membrane [PMID 15169837]
   part of: autophagosome assembly [PMID 23209295]

Gene products: GABARAPL2, IRGQ, MAP1LC3B

Model: IRGQ promotes degradation of misfolded MHC class I proteins b promoting their degradation by autophagy (Human).